tjp3 (ZFIN:ZDB-GENE-030828-10)
Organism: Danio rerio
Type: Gene Ontology causal activity model

Annotated activities:
- tjp3 acts causally upstream of or within multicellular organismal-level homeostasis [mutant phenotype: PMID 18275946]
- tjp3 acts causally upstream of or within multicellular organismal-level water homeostasis [mutant phenotype: PMID 18275946]
Other statements:
- tjp3 (located in bicellular tight junction) [direct assay: PMID 18275946]